klf1 (ZFIN:ZDB-GENE-980526-55)
GO-CAM causal activity model. Organism: Danio rerio.

Annotated activities:
- klf1 has DNA-binding transcription factor activity [PMID 18941117]
- klf1 acts causally upstream of or within primitive erythrocyte differentiation [PMID 18941117]
- klf1 acts causally upstream of or within positive regulation of gene expression [PMID 18941117]
- klf1 has sequence-specific DNA binding [PMID 18941117]
Other statements:
- klf1 (located in nucleus) [PMID 18941117]